Nicotinate and nicotinamide metabolism in Chlamydomonas reinhardtii
Subsystem of Chang2011_MetabolicNetworkReconstruction_ChlamydomonasReinhardtii (BioModels MODEL1106200000), a genome-scale metabolic model of Chlamydomonas reinhardtii. It holds 17 reactions and 12 genes.

reaction | equation | compartment | EC | gene rule | PMID
ATP:NAD+ 2'-phosphotransferase | ATP + NAD+ => ADP + H+ + NADP+ | cytosol | - | CRv4_Au5.s12.g4274.t1 or CRv4_Au5.s7.g13893.t1 | -
ATP:nicotinamide-nucleotide adenylyltransferase, nucleus | ATP + H+ + Nicotinate D-ribonucleotide <=> Deamino-NAD+ + Diphosphate | nucleus | - | CRv4_Au5.s14.g5596.t1 | -
ATP:nicotinamide-nucleotide adenylyltransferase, nucleus | ATP + 2 H+ + NMN <=> NAD+ + Diphosphate | nucleus | 2.7.7.1, 2.7.7.18 | CRv4_Au5.s14.g5596.t1 | -
deamido-NAD+:L-glutamine amido-ligase (AMP-forming), chloroplast | ATP + Deamino-NAD+ + L-Glutamine + H2O => AMP + L-Glutamate + 2 H+ + NAD+ + Diphosphate | chloroplast | 6.3.5.1 | CRv4_Au5.s10.g351.t1 | -
NADP+ 2'-phosphohydrolase | NAD+ + Phosphate => H2O + NADP+ | cytosol | - | - | -
NADPH:NAD+ oxidoreductase | NAD+ + NADPH <=> NADH + NADP+ | mitochondria | 1.6.1.1, 1.6.1.2, 1.6.1.3 | CRv4_Au5.s1.g2057.t1 | -
NAD+ phosphohydrolase | H2O + NAD+ => AMP + 3 H+ + NMN | cytosol | 3.6.1.22, 3.6.1.9 | CRv4_Au5.s3.g10835.t1 | -
ATP:nicotinamide-nucleotide adenylyltransferase | ATP + 2 H+ + NMN <=> NAD+ + Diphosphate | cytosol | 2.7.7.1, 2.7.7.18 | CRv4_Au5.s14.g5596.t1 | -
nicotinamide phosphoribosyltransferase | NMN + Diphosphate <=> Nicotinamide + 5-Phospho-alpha-D-ribose 1-diphosphate | cytosol | 2.4.2.12 | CRv4_Au5.s3.g10923.t1 | -
nicotinamide amidohydrolase | H2O + Nicotinamide => Nicotinate + Ammonium | cytosol | - | CRv4_Au5.s10.g610.t1 or CRv4_Au5.s2.g8432.t1 | -
nicotinamide ribonucleotide phosphohydrolase | H2O + NMN => Phosphate + N-Ribosylnicotinamide | cytosol | - | CRv4_Au5.s3.g10755.t1 or CRv4_Au5.s3.g10757.t1 or CRv4_Au5.s3.g10758.t1 | -
ATP:nicotinamide-nucleotide adenylyltransferase | ATP + H+ + Nicotinate D-ribonucleotide <=> Deamino-NAD+ + Diphosphate | cytosol | - | CRv4_Au5.s14.g5596.t1 | -
deamido-NAD+:L-glutamine amido-ligase (AMP-forming) | ATP + Deamino-NAD+ + L-Glutamine + H2O => AMP + L-Glutamate + H+ + NAD+ + Diphosphate | cytosol | - | CRv4_Au5.s10.g351.t1 | -
deamino-NAD+ nucleotidohydrolase | Deamino-NAD+ + H2O => AMP + 2 H+ + Nicotinate D-ribonucleotide | cytosol | - | CRv4_Au5.s3.g10835.t1 | -
nicotinate D-ribonucleotide phosphohydrolase | H2O + Nicotinate D-ribonucleotide <=> Nicotinate D-ribonucleoside + Phosphate | cytosol | - | CRv4_Au5.s3.g10755.t1 or CRv4_Au5.s3.g10757.t1 or CRv4_Au5.s3.g10758.t1 | -
nicotinate D-ribonucleotide synthase (ATP) | ATP + Nicotinate D-ribonucleoside => ADP + H+ + Nicotinate D-ribonucleotide | cytosol | - | - | -
deamido-NAD+:ammonia ligase (AMP-forming) | ATP + Deamino-NAD+ + Ammonium => AMP + H+ + NAD+ + Diphosphate | cytosol | 6.3.1.5, 6.3.5.1 | CRv4_Au5.s10.g351.t1 | -